Organism: Clostridium beijerincki NCIMB 8052
Source: RegPrecise 3
Regulator type: RNA regulatory element
Size: 2 genes in 1 operons
Method: comparative genomics reconstruction; positions are relative to the first gene's start codon

Regulated operons:
- pheS-pheT. Element: GAAAAACTGTGAATG... at -339 (score 113.6). Genes: pheS (Cbei_1573): Phenylalanyl-tRNA synthetase alpha chain (EC 6.1.1.20); pheT (Cbei_1574): Phenylalanyl-tRNA synthetase beta chain (EC 6.1.1.20).

Regulon: T-box(Phe) regulon
Biological process: Amino acid metabolism
Effector: Phe-tRNA
Regulator family: RF00230
Regulog: T-box(Phe) - Clostridiaceae
